XRN1: pathway-derived functional interactions
Reactome functional interaction network. Organism: Homo sapiens.

- XRN1 acts on [catalysis] LSM1, LSM2, LSM3, LSM4, LSM5, LSM6, LSM7, PATL1.
- XRN1 is functionally linked, without direction, to [same complex, shared input] DCP1A, DCP2, DIS3, EXOSC1, EXOSC2, EXOSC3, EXOSC4, EXOSC5, EXOSC6, EXOSC7, EXOSC8, EXOSC9, TNPO1, ZFP36, ZFP36L1.